PIBF1: innate immunity interactions
Curated in InnateDB. Organism: Homo sapiens.

- LYL1 interacts with PIBF1 (physical association; PIBF1 dna). chromatin immunoprecipitation array, lymphocyte, chronic myeloid leukemia cell line, PMID 18160048